Curated lipid reactions of one Mycobacterium tuberculosis H37Rv enzyme (SwissLipids):

1. (2E)-octenoyl-[ACP] + NADH + H+ => octanoyl-[ACP] + NAD+ (RHEA:41529)
2. NADH + H+ + (2E)-dodecenoyl-CoA => NAD+ + dodecanoyl-CoA (RHEA:45409)
3. (2E)-tetracosenoyl-CoA + H+ + NADH => NAD+ + tetracosanoyl-CoA (RHEA:46081)
4. (2E)-eicosenoyl-CoA + NADH + H+ => eicosanoyl-CoA + NAD+ (RHEA:46077)
5. (2E)-hexadecenoyl-CoA + H+ + NADH => hexadecanoyl-CoA + NAD+ (RHEA:46073)

The entry described above is inhA (Enoyl-[acyl-carrier-protein] reductase [NADH], P9WGR1), Mycobacterium tuberculosis H37Rv.